MNXR186502: reaction in the MetaNetX namespace

Reaction: malonyl-CoA + S-anthraniloyl-L-cysteine residue + H(+) = CO2 + (2-aminobenzoyl)acetyl-CoA + an [L-cysteine desulfurase]
Mass and charge balanced.
Compounds:
- malonyl-CoA (MNXM1106093; chebi:57384), C24H33N7O19P3S, charge -5, SMILES CC(C)(COP(=O)([O-])OP(=O)([O-])OC[C@H]1O[C@@H](N2C=NC3=C2N=CN=C3N)[C@H](O)[C@@H]1OP(=O)([O-])[O-])[C@@H](O)C(=O)NCCC(=O)NCCSC(=O)CC(=O)[O-]
- S-anthraniloyl-L-cysteine residue (MNXM162713; chebi:133304), C10H10N2O2S*2, charge 0, SMILES [*]N[C@@H](CSC(=O)C1=CC=CC=C1N)C([*])=O
- H(+) (MNXM1; mnx:PROTON), H, charge 1, SMILES [H+]
- CO2 (MNXM13; chebi:16526), CO2, charge 0, SMILES O=C=O
- (2-aminobenzoyl)acetyl-CoA (MNXM162336; chebi:131447), C30H39N8O18P3S, charge -4, SMILES CC(C)(COP(=O)([O-])OP(=O)([O-])OC[C@H]1O[C@@H](N2C=NC3=C2N=CN=C3N)[C@H](O)[C@@H]1OP(=O)([O-])[O-])[C@@H](O)C(=O)NCCC(=O)NCCSC(=O)CC(=O)C1=C(N)C=CC=C1
- an [L-cysteine desulfurase] (MNXM6308; metacycM:L-Cysteine-Desulfurases), C3H5NOS*2, charge 0, SMILES [*]N[C@@H](CS)C([*])=O

The same reaction in each source database:
- ModelSEED rxn45786: H+ + Malonyl-CoA + anthraniloyl-PqsD = CO2 + L-Cysteine-Desulfurases + (2-aminobenzoyl)acetyl-CoA
